Metallothionein roles in aging and reactive oxygen species
Identification of ATF-7 and the insulin signaling pathway in the regulation of metallothionein in C. elegans suggests roles in aging and reactive oxygen species. Julie A. Hall, et al. PLoS One. 2017;12(6):e0177432. PMC5478092, Fig 5

(A) In times of no stress, ATF-7 is bound to the CRE-like sequence located in the promoter region of mtl-1 thus blocking transcriptional activation. Additionally, the AKT-1/-2 complex is inhibiting the ability of PMK-1 to translocate to the nucleus. (B) Upon the introduction of stress PDK-1 is phosphorylated which leads to the phosphorylation of the AKT-1/-2 complex. This activation causes the release and subsequent activation of PMK-1 allowing it to translocate to the nucleus. PMK-1 phosphorylated ATF-7 releasing it from the DNA which allows ELT-2 to bind the GATA sequence initiating transcription of mtl-1.

Candidate Homo sapiens genes, from OCR of the figure and alias matching: PDK1, AKT1, AKT2, ATF7
